Pathway figure: Metabolic Reprogramming in Colon Cancer
Paper: PMC6402450
Candidate Homo sapiens genes, from OCR of the figure and alias matching: PGD, TIGAR, PAICS, PPAT, FASN, PRM2, ACLY, DLST, LDHA
